Organism: Rattus norvegicus
Source: CORUM 5.0

Subunits:
- Atp1a2
- Fxyd1

Complex: Atp1a2-Fdyx1 complex